# HNF4A
Type: protein
Organism: Homo sapiens
Identifier: P41235
Protein name: Hepatocyte nuclear factor 4-alpha

Targets:
1. HNF4A increases the expression of AFP by transcriptional regulation (indirect). PMID 9792724
2. HNF4A increases the expression of AKR1C4 by transcriptional regulation (indirect). PMID 2044952
3. HNF4A increases the expression of C1QTNF5 by transcriptional regulation (indirect). PMID 20621834
4. HNF4A increases the expression of CYP27A1 by transcriptional regulation (indirect). PMID 11867220
5. HNF4A increases the expression of G6P (protein family) by transcriptional regulation (indirect). PMID 16308421
6. HNF4A increases the expression of G6PC1 by transcriptional regulation (indirect). PMID 20577053, PMID 16308421, PMID 18805788
7. HNF4A increases the expression of GK by transcriptional regulation (indirect). PMID 18805788
8. HNF4A increases the expression of LDLR by transcriptional regulation (indirect). PMID 21123766
9. HNF4A increases the expression of NPC1L1 by transcriptional regulation (indirect). PMID 21123766
10. HNF4A increases the expression of PCK1 by transcriptional regulation (indirect). PMID 20577053, PMID 16308421
11. HNF4A increases the expression of PCSK9 by transcriptional regulation (indirect). PMID 21123766
12. HNF4A represses the expression of ABCG5 by transcriptional regulation (indirect). PMID 21123766
13. HNF4A represses the expression of ABCG8 by transcriptional regulation (indirect). PMID 21123766
14. HNF4A represses the expression of F12 by transcriptional regulation (indirect). PMID 9794469
15. HNF4A represses the expression of GFER by transcriptional regulation (indirect). PMID 18513187